# Mobocertinib
KEGG drug group DG03148

## Class
  Antineoplastic
  DG01918  Tyrosine kinase inhibitor
  DG01917  Receptor tyrosine kinase inhibitor
  Metabolizing enzyme substrate
  DG01633  CYP3A/CYP3A4 substrate

## Members
  D12001  Mobocertinib (USAN/INN)
  D11969  Mobocertinib succinate (JAN)

## Comment
  ATC code: L01EB10
